receptor-type tyrosine-protein phosphatase V
KEGG ortholog K18036
Symbol: PTPRV, ESP
EC: 3.1.3.48

## Functional classification
* KEGG Orthology (KO) > Brite Hierarchies > Protein families: metabolism > Protein phosphatases and associated proteins
* Enzymes > 3. Hydrolases > 3.1  Acting on ester bonds > 3.1.3  Phosphoric-monoester hydrolases > 3.1.3.48  protein-tyrosine-phosphatase
* Protein phosphatases and associated proteins > Protein tyrosine phosphatases (PTPs) > Class I PTPs (Classical) > Receptor PTPs

## Genes in model organisms
* Mus musculus (house mouse): Ptprv
* Rattus norvegicus (rat): Ptprv

## Cross-references
* GO: 0005001

## References
* Doumont G et al. PTPRV is a key mediator of p53-induced cell cycle exit. Cell Cycle 4:1703-5 (2005) doi:10.4161/cc.4.12.2207
* Lee K et al. Identification of a developmentally regulated protein tyrosine phosphatase in embryonic stem cells that is a marker of pluripotential epiblast and early mesoderm. Mech Dev 59:153-64 (1996) PMID:8951793
